L-methionine biosynthesis via salvage pathway in Neurospora crassa (strain ATCC 24698 / 74-OR23-1A / CBS 708.71 / DSM 1257 / FGSC 987)

Class: Amino-acid biosynthesis

Sub-pathway: S-methyl-5-thio-alpha-D-ribose 1-phosphate from S-methyl-5'-thioadenosine (phosphorylase route)
Step 1 of 1: S-methyl-5'-thioadenosine phosphorylase, gene NCU03963, UniProt Q7RZA5, EC 2.4.2.28
  S-methyl-5'-thioadenosine + phosphate => 5-(methylsulfanyl)-alpha-D-ribose 1-phosphate + adenine [RHEA:11852]
  Location: Cytoplasm. Nucleus
  Function: Catalyzes the phosphorolytic cleavage of S-methyl-5'-thioadenosine (MTA) to adenine and 5-methylthioribose1-phosphate. Involved in the breakdown of MTA, a major by-product of polyamine biosynthesis. Responsible for the first step in the methionine salvage pathway after MTA has been generated from S-adenosylmethionine. Has broad substrate specificity with 6-aminopurine nucleosides as preferred substrates.
  Evidence for the pathway: by sequence model

Sub-pathway: L-methionine from S-methyl-5-thio-alpha-D-ribose 1-phosphate
Step 1 of 6: Methylthioribose-1-phosphate isomerase, gene mri-1, UniProt Q7S4G7, EC 5.3.1.23
  5-(methylsulfanyl)-alpha-D-ribose 1-phosphate = 5-(methylsulfanyl)-D-ribulose 1-phosphate [RHEA:19989]
  Location: Cytoplasm. Nucleus
  Evidence for the pathway: by sequence model
Step 2 of 6: Methylthioribulose-1-phosphate dehydratase, gene mde-1, UniProt Q7SF46, EC 4.2.1.109
  5-(methylsulfanyl)-D-ribulose 1-phosphate = 5-methylsulfanyl-2,3-dioxopentyl phosphate + H2O [RHEA:15549]
  Cofactors: Zn(2+)
  Location: Cytoplasm
  Function: Catalyzes the dehydration of methylthioribulose-1-phosphate (MTRu-1-P) into 2,3-diketo-5-methylthiopentyl-1-phosphate (DK-MTP-1-P).
  Evidence for the pathway: by sequence model
Step 3 of 6: Enolase-phosphatase E1, gene utr4, UniProt Q7SBS7, EC 3.1.3.77
  5-methylsulfanyl-2,3-dioxopentyl phosphate + H2O = 1,2-dihydroxy-5-(methylsulfanyl)pent-1-en-3-one + phosphate [RHEA:21700]
  Cofactors: Mg(2+)
  Location: Cytoplasm. Nucleus
  Function: Bifunctional enzyme that catalyzes the enolization of 2,3-diketo-5-methylthiopentyl-1-phosphate (DK-MTP-1-P) into the intermediate 2-hydroxy-3-keto-5-methylthiopentenyl-1-phosphate (HK-MTPenyl-1-P), which is then dephosphorylated to form the acireductone 1,2-dihydroxy-3-keto-5-methylthiopentene (DHK-MTPene).
  Evidence for the pathway: by sequence model
Step 4 of 6: Enolase-phosphatase E1, gene utr4, UniProt Q7SBS7, EC 3.1.3.77
  5-methylsulfanyl-2,3-dioxopentyl phosphate + H2O = 1,2-dihydroxy-5-(methylsulfanyl)pent-1-en-3-one + phosphate [RHEA:21700]
  Cofactors: Mg(2+)
  Location: Cytoplasm. Nucleus
  Function: Bifunctional enzyme that catalyzes the enolization of 2,3-diketo-5-methylthiopentyl-1-phosphate (DK-MTP-1-P) into the intermediate 2-hydroxy-3-keto-5-methylthiopentenyl-1-phosphate (HK-MTPenyl-1-P), which is then dephosphorylated to form the acireductone 1,2-dihydroxy-3-keto-5-methylthiopentene (DHK-MTPene).
  Evidence for the pathway: by sequence model
Step 5 of 6: Acireductone dioxygenase, gene adi1, UniProt Q7RXR1, EC 1.13.11.54, 1.13.11.53
  1,2-dihydroxy-5-(methylsulfanyl)pent-1-en-3-one + O2 = 4-methylsulfanyl-2-oxobutanoate + formate + 2 H(+) [RHEA:24504]
  1,2-dihydroxy-5-(methylsulfanyl)pent-1-en-3-one + O2 = 3-(methylsulfanyl)propanoate + CO + formate + 2 H(+) [RHEA:14161]
  Cofactors: Fe(2+), Ni(2+)
  Location: Cytoplasm. Nucleus
  Function: Catalyzes 2 different reactions between oxygen and the acireductone 1,2-dihydroxy-3-keto-5-methylthiopentene (DHK-MTPene) depending upon the metal bound in the active site. Fe-containing acireductone dioxygenase (Fe-ARD) produces formate and 2-keto-4-methylthiobutyrate (KMTB), the alpha-ketoacid precursor of methionine in the methionine recycle pathway. Ni-containing acireductone dioxygenase (Ni-ARD) produces methylthiopropionate, carbon monoxide and formate, and does not lie on the methionine recycle pathway.
  Evidence for the pathway: by sequence model
